Pathway figure: AI-Assisted Identification of Primary and Secondary Metabolomic Markers for Postoperative Delirium
Paper: AI-Assisted Identification of Primary and Secondary Metabolomic Markers for Postoperative Delirium. Vladimir A. Ivanisenko, et al. Int J Mol Sci. 2024 Nov;25(21). PMC11546914, F3
Possible Homo sapiens genes, matched automatically to the figure's text: IFNG, LEP, IL10, CCL2, IL6, GZMB, ATF4, FTO, CD68, AARS1, WARS1, WARS2, CD40, KARS1, ITGAM, SYK

Caption: Gene network of regulation of “Aminoacyl-tRNA biosynthesis” metabolic pathway enzymes by POD genetic markers
